PCDH1: pathway-derived functional interactions
Reactome functional interaction network. Organism: Homo sapiens.

- PCDH1 is acted on by [catalysis, same complex, shared input] CTNNB1.
- PCDH1 is functionally linked, without direction, to [same complex, shared input] ACTA1, ACTA2, ACTB, ACTBL2, ACTC1, ACTG1, ACTG2, CTNNA2.
- PCDH1 is functionally linked, without direction, to [same complex] CTNNA1, CTNNA3, CTNNAL1.
- PCDH1 is functionally linked, without direction, to [shared input] CDH1, CDH10, CDH11, CDH12, CDH13, CDH15, CDH16, CDH17, CDH18, CDH19, CDH20, CDH22, CDH23, CDH24, CDH3, CDH4, CDH5, CDH6, CDH7, CDH8, CDH9, CDHR1, CDHR2, CELSR1, CELSR2, CELSR3, DCHS1, FAT1, FAT2, PCDH10, PCDH11X, PCDH11Y, PCDH12, PCDH15, PCDH20, PCDH7, PCDH8, PCDH9, PCDHA1, PCDHA10, PCDHA11, PCDHA12, PCDHA13, PCDHA2, PCDHA3, PCDHA4, PCDHA5, PCDHA6, PCDHA7, PCDHA8, PCDHA9, PCDHAC1, PCDHAC2, PCDHB1, PCDHB10, PCDHB11, PCDHB12, PCDHB13, PCDHB14, PCDHB15, PCDHB16, PCDHB2, PCDHB3, PCDHB4, PCDHB5, PCDHB6, PCDHB7, PCDHB8, PCDHGA1, PCDHGA10, PCDHGA11, PCDHGA12, PCDHGA2, PCDHGA3, PCDHGA5, PCDHGA6, PCDHGA7, PCDHGA8, PCDHGB1, PCDHGB2, PCDHGB4, PCDHGB6, PCDHGB7, PCDHGC3, PCDHGC4, PCDHGC5.